tAtf, Transfers acyl groups from acyl-CoA onto the glucosaminyl residue on hpg4 of the teicoplanin precursor. (MITE MITE0000036; uniprot Q70AY4, genpept CAE53365.1)

Organism: Actinoplanes teichomyceticus
Cluster: Teicoplanin A2-1, Teicoplanin A2-2, Teicoplanin A2-3, Teicoplanin A2-4 (MIBiG BGC0000440)
Acyltransferase can use acyl-CoA of different acyl chain length and glucosamine free as UDP-glucosamine or bound to hpg4 of teicoplanin pseudoaglycone as substrates.
Entry retired

Reaction 1: acylation. The highest catalytic efficiency of the enzyme is achived with the glucosaminyl-teicoplanin pseudoaglycone as substrate.
  N[C@H]1[C@H](Oc2c3cc4cc2Oc2ccc(cc2Cl)[C@@H](O)[C@@H]2NC(=O)[C@H](NC(=O)[C@@H]4NC(=O)[C@H]4NC(=O)[C@@H](Cc5ccc(c(Cl)c5)O3)NC(=O)[C@H](N)c3ccc(O)c(c3)Oc3cc(O)cc4c3)c3ccc(O)c(c3)-c3c(O)cc(O)cc3[C@@H](C(=O)O)NC2=O)O[C@H](CO)[C@@H](O)[C@@H]1O => CCCC(=O)N[C@H]1[C@H](Oc2c3cc4cc2Oc2ccc(cc2Cl)[C@@H](O)[C@@H]2NC(=O)[C@H](NC(=O)[C@@H]4NC(=O)[C@H]4NC(=O)[C@@H](Cc5ccc(c(Cl)c5)O3)NC(=O)[C@H](N)c3ccc(O)c(c3)Oc3cc(O)cc4c3)c3ccc(O)c(c3)-c3c(O)cc(O)cc3[C@@H](C(=O)O)NC2=O)O[C@H](CO)[C@@H](O)[C@@H]1O (acyl-CoA as co-substrate) [intermediate]
  N[C@@H]1[C@@H](O)[C@H](O)[C@@H](CO)O[C@H]1O => CCCC(=O)N[C@@H]1[C@@H](O)[C@H](O)[C@@H](CO)O[C@H]1O (Reaction does not occure naturally during teicoplanin biosynthesis; acyl-CoA as co-substrate.) [intermediate]
  reaction SMARTS: [#7:1]\[#6@@:2]1-[#6@@:95](/[#8:96])-[#6@:93](\[#8:94])-[#6@@:90](/[#6:91]-[#8:92])-[#8:89]-[#6@:3]-1/[#8:4]>>[#6]-[#6]-[#6]-[#6](=[#8])-[#7:1]\[#6@@:2]1-[#6@@:95](/[#8:96])-[#6@:93](\[#8:94])-[#6@@:90](/[#6:91]-[#8:92])-[#8:89]-[#6@:3]-1/[#8:4]
  evidence: In vitro assay; doi:10.1016/j.chembiol.2004.12.005, doi:10.1016/s1074-5521(04)00002-x

References: doi:10.1016/s1074-5521(04)00002-x, doi:10.1021/ja0735857, doi:10.1016/j.chembiol.2004.12.005